SPRED1: pathway-derived functional interactions
Reactome functional interaction network. Organism: Homo sapiens.

- SPRED1 is acted on by [catalysis] ADRM1, CUL3, KBTBD7, PSMA1, PSMA2, PSMA3, PSMA4, PSMA5, PSMA6, PSMA7, PSMB1, PSMB2, PSMB3, PSMB4, PSMB5, PSMB6, PSMB7, PSMC1, PSMC2, PSMC3, PSMC4, PSMC5, PSMC6, PSMD1, PSMD11, PSMD12, PSMD13, PSMD14, PSMD2, PSMD3, PSMD6, PSMD7, PSMD8, RBX1, SEM1.
- SPRED1 is functionally linked, without direction, to [same complex, shared input] FGFRL1, HRAS, KRAS, NF1, NRAS.
- SPRED1 is functionally linked, without direction, to [shared input] RPS27A, UBA52, UBB, UBC.